Curated chemical-gene interactions, Comparative Toxicogenomics Database
Organism: Xenopus laevis

Interactions in context:
- the compound inhibits the reaction [[6-fluorotestosterone co-treated with Norgestrel] binds to and results in increased activity of AR.L protein] (PMID 33049310)
- the compound binds to and results in increased activity of ESR2.L protein (PMID 33049310)

Compound: tebuconazole (MeSH C087114)
